(R,R)-butanediol degradation

Organism: Saccharomyces cerevisiae S288C
Source: YeastCyc 27.5

Identifier: PWY3O-246
Synonyms: (R,R)-butylene-glycol degradation
Pathway class: 2,3-Butanediol Degradation
Evidence: computational, experimental
References: PMID 11306064, 10938079

Summary:
Saccharomyces cerevisiae can grow on acetoin and 2,3-butanediol as the sole carbon and energy sources, indicating S. cerevisiae's ability to degrade these metabolites [PMID 10938079]. Acetoin and 2,3-butanediol are both by-products of alcoholic fermentation by S. cerevisiae and other wine yeasts. Various lines of evidence suggest that Bdh1p catalyzes the first step in 2,3-butanediol degradation, the oxidation of 2,3-butanediol to acetoin [PMID 10938079]. However, S. cerevisiae mutants with a disrupted BDH1 gene can still grow on 2,3-butanediol as the sole carbon and energy source, indicating that there are other enzymes that can metabolize 2,3-butanediol [PMID 10938079]). How acetoin is further degraded in S. cerevisiae is not yet known. Many prokaryotes have a multienzyme complex, acetoin dehydrogenase, that is similar to pyruvate dehdrogenase and transforms acetoin into acetaldehyde and acetyl-CoA, which can enter the glyoxylate and TCA cycle (as reported in [PMID 11306064]).

Steps:
1. NAD+ + (R,R)-2,3-butanediol <=> (R)-acetoin + NADH + H+ (EC 1.1.1.4; RR-BUTANEDIOL-DEHYDROGENASE-RXN)
   enzyme: (R,R)-butanediol dehydrogenase, encoded by BDH1 (YAL060W); cofactors: Zn2+; Km (R)-acetoin 4500 µM, (R,R)-2,3-butanediol 14000 µM; evidence: experimental, PMID 10938079, 2222122

Genes (1): BDH1
